CNOT1
Organism: Homo sapiens

Complexes listed under this subunit:
1. CNOT1 x6 [PDB; PDB:4gml]
2. CNOT1, ZFP36 [PDB; PDB:4j8s]
3. CNOT1 x3, CNOT7 x3 [PDB; PDB:4gmj]
4. CNOT1 x2, NANOS1 x2 [PDB; PDB:4cqo]
5. CNOT1, CNOT6L, CNOT7 [PDB; PDB:7voi]
6. CNOT1 x2, DDX6 x2 [PDB; PDB:4crw, PDB:4ct4]
7. CNOT1, CNOT10, CNOT11 [PDB; PDB:8fy3, PDB:8bfi]
8. CNOT1, CNOT9 [PDB; PDB:4ct6, PDB:4ct7, PDB:4cru, PDB:4crv]
9. HT_SC_Cluster50: CNOT1, CNOT4, CNOT9, CNOT6L, CNOT8, CNOT7, CNOT6 [Compleat]
10. 4E-T-DDX6-CNOT1 complex: CNOT1, DDX6, EIF4ENIF1 [CORUM, PDB; PMID 26489469; PDB:5anr]
11. HT_DM_Cluster94: CNOT1, CNOT3, CNOT6L, CNOT2, CNOT8, CNOT7, CNOT6 [Compleat; PMID 22036573]
12. CNOT1-CNOT2-CNOT3 complex: CNOT1 x2, CNOT3 x2, CNOT2 x2 [CORUM, PDB; PMID 24121232; PDB:4c0d, PDB:5fu6]
13. CCR4-NOT complex: CNOT1, CNOT3, CNOT9, CNOT6L, CNOT10, CNOT2, CNOT7, CNOT11, CNOT6 [CORUM; PMID 23232451]
14. CCR4-NOT core complex: CNOT1, CNOT3, CNOT4, CNOT9, CNOT6L, CNOT2, CNOT8, CNOT7, CNOT6 [Compleat; PMID 11733989]
15. CCR4-NOT complex: CNOT1, CNOT3, CNOT4, CNOT9, CNOT6L, CNOT12, CNOT10, CNOT2, CNOT8, CNOT7, CNOT11, CNOT6 [SIGNOR]
16. CCR4-NOT-CNOT7-CNOT6 complex: CNOT1, CNOT3, CNOT9, CNOT12, CNOT10, CNOT2, CNOT7, CNOT11, CNOT6 [CORUM, Compleat; PMID 19558367]
17. CCR4-NOT-CNOT8-CNOT6 complex: CNOT1, CNOT3, CNOT9, CNOT12, CNOT10, CNOT2, CNOT8, CNOT11, CNOT6 [CORUM, Compleat; PMID 19558367]
18. CCR4-NOT-CNOT7-CNOT6L complex: CNOT1, CNOT3, CNOT9, CNOT6L, CNOT12, CNOT10, CNOT2, CNOT7, CNOT11 [CORUM, Compleat; PMID 19558367]
19. CCR4-NOT-CNOT8-CNOT6L complex: CNOT1, CNOT3, CNOT9, CNOT6L, CNOT12, CNOT10, CNOT2, CNOT8, CNOT11 [CORUM, Compleat; PMID 19558367]
20. CCR4-NOT mRNA deadenylase complex, CNOT6-CNOT8 variant: CNOT1, CNOT3, CNOT4, CNOT9, CNOT12, CNOT10, CNOT2, CNOT8, CNOT11, CNOT6 [ComplexPortal; PMID 31320642, 24121232, 19558367, 33138308, 14755292; PDB:7ax1, PDB:5fu6, PDB:4c0d, PDB:4GMJ]
21. CCR4-NOT mRNA deadenylase complex, CNOT6-CNOT7 variant: CNOT1, CNOT3, CNOT4, CNOT9, CNOT12, CNOT10, CNOT2, CNOT7, CNOT11, CNOT6 [ComplexPortal; PMID 31320642, 24121232, 19558367, 33138308, 14755292; PDB:7ax1, PDB:5fu6, PDB:4c0d, PDB:4GMJ]
22. CCR4-NOT mRNA deadenylase complex, CNOT6L-CNOT8 variant: CNOT1, CNOT3, CNOT4, CNOT9, CNOT6L, CNOT12, CNOT10, CNOT2, CNOT8, CNOT11 [ComplexPortal; PMID 31320642, 24121232, 19558367, 33138308, 14755292; PDB:7ax1, PDB:5fu6, PDB:4c0d, PDB:4GMJ]
23. CCR4-NOT mRNA deadenylase complex, CNOT6L-CNOT7 variant: CNOT1, CNOT3, CNOT4, CNOT9, CNOT6L, CNOT12, CNOT10, CNOT2, CNOT7, CNOT11 [ComplexPortal; PMID 31320642, 24121232, 19558367, 33138308, 14755292; PDB:7ax1, PDB:5fu6, PDB:4c0d, PDB:4GMJ]